Reaction: C6:0-Medium-chain length Polyhydroxyalkanoate [side 1] = C6:0-Medium-chain length Polyhydroxyalkanoate [side 2]
Mass and charge balanced. Transport between compartments.
Compounds:
- C6:0-Medium-chain length Polyhydroxyalkanoate (MNXM6200; biggM:C60mclPHA)

The same reaction in each source database:
- BiGG: C6:0-Medium-chain length Polyhydroxyalkanoate [model boundary] = C6:0-Medium-chain length Polyhydroxyalkanoate [cytosol]

Names: DM C60mclPHA

Source identifiers: BiGG DM_C60mclPHA_c
MetaNetX MNXR142743
